Candidate Homo sapiens genes, from OCR of the figure and alias matching: MMP7, MMP3, CSF2, CSF3R, RHOC, RAC1, FGR, LGALS3, TRIB3, BIRC3, AIM2, JAK1, SMAD2, STAT3, CDKN1A, NKX2-8, FOXO3, EPAS1, STAT5B, CCND3, NFIB, FOS, PIM2, ATF2, MAP3K14, MTOR, IKBKG, PREX1, PRKCZ, MALT1, TSC2, TAOK3, PIK3C2B

Caption: Genes associated to tumorigenesis and/or cancer progression found differentially methylated in HA22T/VGH sorafenib treated cells. The genes are grouped based on their role: apoptosis (A), invasion (B) and angiogenesis (C) as well as genes belonging to several signaling pathways such as JAK-STAT (D), RAF/MEK/ERK (E), PI3K/AKT (F), JNK (G) and NF-κB (H). Generally, we found a trend where oncogenes were hypermethylated and TSG were hypometh-ylated after sorafenib treatment. In light blue and red are reported genes found hypomethylated or hypermethylated, respectively. Genes known to be TSG are underlined while genes known to be oncogenes are not underlined. Green and red lines indicate the activation or inhibition of a gene product or a signaling pathway, respectively.
Paper: Sorafenib induces variations of the DNA methylome in HA22T/VGH human hepatocellular carcinoma-derived cells. Edoardo Abeni, et al. Int J Oncol. 2017 Jul;51(1):128-144. PMC5467784, F7
Pathway figure: Genes associated to tumorigenesis and/or cancer progression found differentially methylated in HA22T/VGH sorafenib treated cells
